Caption: Change patterns in metabolite content and metabolic flux of the representative node in the amino and nucleotide sugar metabolism pathway: (A) Metabolite mapping on the amino and nucleotide sugar metabolism pathway with different developmental stages of seeds. (B) Heatmap indicating positive (red) and negative (blue) correlation between precursors and products of the amino and nucleotide sugar metabolism pathway based on Pearson’s correlation coefficient
Paper: Transcriptome and Metabolome Analyses Reveal the Accumulation Mechanism of Carbohydrates During Paeonia ostii Seed Development. Zhen Li, et al. Biomolecules. 2026 Jan;16(1). PMC12838947, F5
Pathway figure: Transcriptome and Metabolome Analyses Reveal the Accumulation Mechanism of Carbohydrates During Paeonia ostii Seed Development
